MNXR132530: type 2 galactoside alpha-(1,2)-fucosyltransferase

Reaction: GDP + 1,3-beta-D-Galactosyl-(alpha-1,2-L-fucosyl)-N-acetyl-D-glucosamine = GDP-L-fucose + D-Galactosyl-1,3-N-acetyl-beta-D-glucosamine
Not balanced or not checked.
Compounds:
- GDP (MNXM1103285; chebi:58189), C10H12N5O11P2, charge -3, SMILES NC1=NC2=C(N=CN2[C@@H]2O[C@H](COP(=O)([O-])OP(=O)([O-])[O-])[C@@H](O)[C@H]2O)C(=O)N1
- 1,3-beta-D-Galactosyl-(alpha-1,2-L-fucosyl)-N-acetyl-D-glucosamine (MNXM165422; sabiorkM:29714)
- GDP-L-fucose (MNXM1364175; chebi:17009), C16H25N5O15P2, charge 0, SMILES C[C@@H]1OC(OP(=O)(O)OP(=O)(O)OC[C@H]2O[C@@H](N3C=NC4=C3N=C(N)NC4=O)[C@H](O)[C@@H]2O)[C@@H](O)[C@H](O)[C@@H]1O
- D-Galactosyl-1,3-N-acetyl-beta-D-glucosamine (MNXM167555; sabiorkM:29715)
EC numbers: 2.4.1.344 (type 2 galactoside alpha-(1,2)-fucosyltransferase); 2.4.1.69 (type 1 galactoside alpha-(1,2)-fucosyltransferase)

The same reaction in each source database:
- SABIO-RK 14001: GDP-L-fucose + D-Galactosyl-1,3-N-acetyl-beta-D-glucosamine = GDP + 1,3-beta-D-Galactosyl-(alpha-1,2-L-fucosyl)-N-acetyl-D-glucosamine
